MNXR189072: Guanosine aminohydrolase

Reaction: guanosine + H(+) + H2O = xanthosine + NH4(+)
Mass and charge balanced.
EC numbers: 3.5.4.15 (guanosine deaminase)

The same reaction in each source database:
- BiGG r1384 (Guanosine aminohydrolase): Ammonium + Xanthosine = Guanosine + H+ + H2O H2O
- KEGG R02145 (guanosine aminohydrolase): Guanosine + H2O <=> Xanthosine + Ammonia
- MetaCyc GUANOSINE-DEAMINASE-RXN: H+ + H2O + guanosine => ammonium + xanthosine
- Rhea 12861: guanosine + H2O + H(+) = xanthosine + NH4(+)
- ModelSEED rxn01547 (Guanosine aminohydrolase; R02145; guanosine aminase; guanosine aminohydrolase; guanosine deaminase): H2O + H+ + Guanosine = NH3 + Xanthosine
- ModelSEED rxn44583: H2O + H+ + Guanosine = Xanthosine + NH4+
- VMH r1384: Water + h + Guanosine => Ammonium + xanthosine
